# hsa-miR-6081

Organism: Homo sapiens
Source: miRTarBase
Content: experimentally tested microRNA to target interactions; genes are those of the organism named

Weak evidence from HITS-CLIP, PMID 19536157 (3):
TRAF2, ENTPD4, GYS1

Weak evidence from HITS-CLIP, PMID 23313552 (4):
- FLOT2 (flotillin 2)
- FOLR1 (folate receptor alpha)
- RPL37A (ribosomal protein L37a)
- YTHDF1 (YTH N6-methyladenosine RNA binding protein F1)

Weak evidence from HITS-CLIP, PMID 23824327 (6):
EI24, CRISPLD2, HBEGF, HIVEP3, USF2, POU2F3

Weak evidence from HITS-CLIP, PMID 27418678 (1):
UQCRFS1

Weak evidence from HITS-CLIP, PMID 28735896 (1):
WNT10A

Weak evidence from PAR-CLIP, PMID 20371350 (9):
- MTFR1L (mitochondrial fission regulator 1 like)
- HOXA13 (homeobox A13)
- RPS28 (ribosomal protein S28)
- LSM11 (LSM11, U7 small nuclear RNA associated)
- ZNF282 (zinc finger protein 282)
- CDADC1 (cytidine and dCMP deaminase domain containing 1)
- DIPK2B (divergent protein kinase domain 2B)
- VAV2 (vav guanine nucleotide exchange factor 2)
- TM6SF2 (transmembrane 6 superfamily member 2)

Weak evidence from PAR-CLIP, PMID 21572407 (9):
GRB2, HOXA3, NUCKS1, PNISR, TNPO1, TXLNG, YARS1, YIPF6, ZFP82

Weak evidence from PAR-CLIP, PMID 22012620 (3):
GID8, PLEKHA6, PABPN1L

Weak evidence from PAR-CLIP, PMID 22291592 (1):
CDH7

Weak evidence from PAR-CLIP, PMID 23446348 (3):
- MAPRE1 (microtubule associated protein RP/EB family member 1)
- CECR2 (CECR2 histone acetyl-lysine reader)
- ANKRD23 (ankyrin repeat domain 23)

Weak evidence from PAR-CLIP, PMID 23592263 (35):
- RPRM (reprimo, TP53 dependent G2 arrest mediator homolog)
- SETD1B (SET domain containing 1B, histone lysine methyltransferase)
- CASKIN1 (CASK interacting protein 1)
- PISD (phosphatidylserine decarboxylase)
- CAVIN1 (caveolae associated protein 1)
- SCARF2 (scavenger receptor class F member 2)
- ASPH (aspartate beta-hydroxylase)
- RTL8A (retrotransposon Gag like 8A)
- TOB2 (transducer of ERBB2, 2)
- KIF5A (kinesin family member 5A)
- KLHDC3 (kelch domain containing 3)
- HAND2 (heart and neural crest derivatives expressed 2)
- ABCC6 (ATP binding cassette subfamily C member 6)
- HEYL (hes related family bHLH transcription factor with YRPW motif like)
- AMER1 (APC membrane recruitment protein 1)
- SALL2 (spalt like transcription factor 2)
- AK2 (adenylate kinase 2)
- TMEM63C (transmembrane protein 63C)
- MFRP (membrane frizzled-related protein)
- PRECSIT (p53 regulated carcinoma associated Stat3 activating long intergenic non-protein coding transcript)
- HNRNPUL1 (heterogeneous nuclear ribonucleoprotein U like 1)
- AREL1 (apoptosis resistant E3 ubiquitin protein ligase 1)
- AVL9 (AVL9 cell migration associated)
- ANKEF1 (ankyrin repeat and EF-hand domain containing 1)
- ZBTB34 (zinc finger and BTB domain containing 34)
- LRRC4B (leucine rich repeat containing 4B)
- GIGYF1 (GRB10 interacting GYF protein 1)
- LIMD1 (LIM domain containing 1)
- HIF3A (hypoxia inducible factor 3 subunit alpha)
- TPM3 (tropomyosin 3)
- VSIR (V-set immunoregulatory receptor)
- HDGF (heparin binding growth factor)
- PGPEP1 (pyroglutamyl-peptidase I)
- UBFD1 (ubiquitin family domain containing 1)
- PHYHIP (phytanoyl-CoA 2-hydroxylase interacting protein)

Weak evidence from PAR-CLIP, PMID 24398324 (5):
ABCF2, ABL2, E2F6, REXO1, TMEM127

Weak evidence from PAR-CLIP, PMID 26701625 (37):
ATG9A BCL2L1 BCL2L2-PABPN1 CAPZB DBNDD1 DUSP14 FEM1A GAN HMGA1 IFFO2 IST1 LARP1 LIF LUZP1 MAFK MAP2K3 MAPKAPK2 MEF2D MSX1 NAB2 NACC1 NACC2 NFIC PACS1 PHF21A
POLR2E PPP2R2A PRRC2B PYCR1 RHOG RNF187 SIN3A SLC39A11 SPRYD3 TPI1 UBE2D3 ZC3H7B

Weak evidence from PAR-CLIP, PMID 27292025 (5):
NUP93, KCNIP3, SERPINA1, MYDGF, GRHL2
